# hsa-miR-6847-5p

Organism: Homo sapiens
Source: miRTarBase
Content: experimentally tested microRNA to target interactions; genes are those of the organism named

Weak evidence from HITS-CLIP, PMID 19536157 (6):
- TCF20 (transcription factor 20)
- EBF4 (EBF transcription factor 4)
- NUDT18 (nudix hydrolase 18)
- JPH1 (junctophilin 1)
- RD3 (RD3 regulator of GUCY2D)
- DCC (DCC netrin 1 receptor)

Weak evidence from HITS-CLIP, PMID 23313552 (4):
ATP1B3 CAPZA1 FOLR1 KRT80

Weak evidence from HITS-CLIP, PMID 23824327 (21):
ACSM2B, C8orf82, CENPN, CTBP2, DEFB118, DUOX2, FAM53C, GALNT10, INTS2, LRCH3, MICA, NEK4, PDE12, SH3D19, SHOC2, SLC66A2, ST8SIA3, TMEM59, ZC3HAV1L, ZNF579, ZNF726

Weak evidence from HITS-CLIP, PMID 24906430 (1):
CARNS1

Weak evidence from HITS-CLIP, PMID 27418678 (1):
- ACSM2A (acyl-CoA synthetase medium chain family member 2A)

Weak evidence from PAR-CLIP, PMID 20371350 (11):
ZNF460, ENTR1, LPCAT3, GPATCH8, GRPEL2, RPL41, MB21D2, EFHD2, PHGDH, COX6B1, HNRNPA0

Weak evidence from PAR-CLIP, PMID 21572407 (8):
- ASB16 (ankyrin repeat and SOCS box containing 16)
- ASPNAT (aspartate N-acetyltransferase)
- FMC1-LUC7L2 (FMC1-LUC7L2 readthrough)
- HMGA2 (high mobility group AT-hook 2)
- LUC7L2 (LUC7 like 2, pre-mRNA splicing factor)
- SPRYD4 (SPRY domain containing 4)
- ZBTB4 (zinc finger and BTB domain containing 4)
- ZNF526 (zinc finger protein 526)

Weak evidence from PAR-CLIP, PMID 22012620 (4):
POU2F1, SLC8A3, SLC8A1, TMOD2

Weak evidence from PAR-CLIP, PMID 22100165 (5):
VNN3P, ELP2, VPS50, LUC7L3, PLA2G5

Weak evidence from PAR-CLIP, PMID 22291592 (1):
TMEM151A

Weak evidence from PAR-CLIP, PMID 23446348 (4):
GDI1, GID4, RTP4, SESN2

Weak evidence from PAR-CLIP, PMID 23592263 (53):
FABP3, PPP2R5E, LBX1, TRIB3, PHF19, ITGB8, SDC2, LAMC1, AMOTL2, ARL5B, SFT2D2, PIM3, SEH1L, CCND2, PEDS1-UBE2V1, ZNF101, APOL6, RHOA, DAZAP2, HMGA1, RNF126, DYNLL2, CIAPIN1, LATS2, TCOF1,
CYP51A1, CDK2, FLCN, NDUFA11, TSG101, TOR4A, SAMD10, HSP90AA1, ASGR2, TSR1, IDH3A, SNORC, UBE2V1, TPM3, MTSS2, PEDS1, DDB1, KPNA2, M6PR, ZSCAN25, SLC37A2, WIZ, TXNIP, MPDU1, YRDC,
PTGES, SMG1, GBA2

Weak evidence from PAR-CLIP, PMID 24398324 (1):
- RNF185 (ring finger protein 185)

Weak evidence from PAR-CLIP, PMID 26701625 (38):
ANKRD46 ATXN1L BLTP2 CAPN5 CDKN1A COL1A1 CTDSP1 DAB2IP DDR1 DIRAS1 EHD2 ESYT1 FOSL1 GAN GAS6 GATA2 GPRC5A LDHA LUZP1 MPP2 MTMR3 NAA40 NIBAN2 NKD1 PLEC
PLEKHM1 POM121 POM121C RAB11B REXO1 RFESD RHOG SKI SNX11 SOCS7 TUBB4A ZBTB46 ZNF787

Weak evidence from PAR-CLIP, PMID 27292025 (4):
- ERGIC1 (endoplasmic reticulum-golgi intermediate compartment 1)
- IGSF8 (immunoglobulin superfamily member 8)
- MORF4L2 (mortality factor 4 like 2)
- MYO18A (myosin XVIIIA)
